TRBV3-1 (Homo sapiens): relations recorded in Comparative Toxicogenomics Database
Gene-to-gene relations here were derived automatically, often by joining two papers through a shared chemical. They need not mean that one gene acts on the other.

TRBV3-1 is affected by CGP 52608 [PMID 28238834]; sodium arsenite [PMID 25879800].
TRBV3-1 is in a complex with RORA.